Drug: Piroxicam olamine (USAN)
KEGG drug D05513

Properties:
- Formula: C15H13N3O4S. C2H7NO
- Exact mass: 392.1154
- Mol weight: 392.43

Efficacy:
- Analgesic, Anti-inflammatory, COX inhibitor

Targets:
- PTGS1 (COX1)
- PTGS2 (COX2)

Pathways of the targets:
- Arachidonic acid metabolism (hsa00590)

Metabolism:
- Enzyme: CYP2C9

Class:
- Anti-inflammatory
- DG01504  Nonsteroidal anti-inflammatory drug (NSAID)
- DG01910  Anti-inflammatory drug, oxicams
- Metabolizing enzyme substrate
- DG01642  CYP2C9 substrate

Classification:
- Anatomical Therapeutic Chemical (ATC) classification > M MUSCULO-SKELETAL SYSTEM > M01 ANTIINFLAMMATORY AND ANTIRHEUMATIC PRODUCTS > M01A ANTIINFLAMMATORY AND ANTIRHEUMATIC PRODUCTS, NON-STEROIDS > M01AC Oxicams > M01AC01 Piroxicam
- Anatomical Therapeutic Chemical (ATC) classification > M MUSCULO-SKELETAL SYSTEM > M02 TOPICAL PRODUCTS FOR JOINT AND MUSCULAR PAIN > M02A TOPICAL PRODUCTS FOR JOINT AND MUSCULAR PAIN > M02AA Antiinflammatory preparations, non-steroids for topical use > M02AA07 Piroxicam
- Anatomical Therapeutic Chemical (ATC) classification > S SENSORY ORGANS > S01 OPHTHALMOLOGICALS > S01B ANTIINFLAMMATORY AGENTS > S01BC Antiinflammatory agents, non-steroids > S01BC06 Piroxicam
- Drug groups > Anti-inflammatory > DG01504  Nonsteroidal anti-inflammatory drug (NSAID) > DG01910  Anti-inflammatory drug, oxicams > DG00752  Piroxicam
- Drug groups > Metabolizing enzyme substrate > DG01642  CYP2C9 substrate > DG00752  Piroxicam
- Target-based classification of drugs > Enzymes > Oxidoreductases (EC1) > Prostaglandin synthase > PTGS1 (COX1)
- Target-based classification of drugs > Enzymes > Oxidoreductases (EC1) > Prostaglandin synthase > PTGS2 (COX2)
- Drug metabolizing enzymes and transporters [br08309.html] > Drug metabolizing enzymes

Comment:
- Oxicams
- ATC code: M01AC01 M02AA07 S01BC06
- Chemical structure group: DG00752
- Product (DG00752): D00127<US>

Cross-references:
- CAS: 85056-47-9
- PubChem: 47207182
- LigandBox: D05513
